PBXIP1 (Homo sapiens): relations recorded in Comparative Toxicogenomics Database
This database curates links between chemicals and genes. Its gene-to-gene pairs are inferred by rule, often only because both genes are linked to the same chemical, so the cited papers may not show a direct effect.

PBXIP1 has its expression controlled by NOG [PMID 27188386].
PBXIP1 is affected by (-)-demecolcine [PMID 23649840]; 17beta-estradiol [PMID 31614463]; 2,3,7,8-tetrachlorodibenzodioxine [PMID 22298810]; 4,4'-sulfonyldiphenol [PMID 34186270]; Bisphenol B [PMID 34186270]; N(alpha)-methyl-L-tryptophan [PMID 31054353]; Vincristine [PMID 23649840]; Vitamin E [PMID 19244175]; acrolein [PMID 32699268]; acrylamide [PMID 32763439]; alpha-pinene [PMID 32699268]; aristolochic acid A [PMID 33212167]; benzo[a]pyrene [PMID 27901495]; bisphenol A [PMID 34186270]; butanal [PMID 26079696]; cisplatin [PMID 27392435]; cobalt dichloride [PMID 19376846]; coumarin [PMID 35688186]; cyclosporin A [PMID 20106945, 25562108]; dicrotophos [PMID 28302478]; dorsomorphin [PMID 27188386]; ethyl methanesulfonate [PMID 23649840]; formaldehyde [PMID 23649840]; ivermectin [PMID 32959892]; leflunomide [PMID 28988120].
PBXIP1 is affected by methyl methanesulfonate [PMID 23649840]; niclosamide [PMID 36318118]; ozone [PMID 32699268]; pentanal [PMID 26079696]; perfluorononanoic acid [PMID 32588087]; perfluorooctanoic acid [PMID 26879310]; potassium dichromate [PMID 23718831]; silicon dioxide [PMID 25895662]; sodium arsenite [PMID 29301061]; sunitinib [PMID 31533062]; trichostatin A [PMID 24935251]; urethane [PMID 28818685]; valproic acid [PMID 20546886, 23179753, 26272509, 27188386, 29154799]; volatile organic compound [PMID 32699268].